TGF_beta_Receptor (part 2 of 2)

Organism: Homo sapiens
Source: NetPath / Institute of Bioinformatics

Steps (the source gives no order; links and order are inferred where one step's product is used by another), 417 in all:

Reaction 389: Phosphorylation
Inputs: RB1
Outputs: RB1 {phosphorylated}
Enzyme or catalyst: CDK4:CDK6:CCND1
Where:
  CDK4:CDK6:CCND1 = complex of CDK4, CDK6, CCND1
References, PMID: 9380698

Reaction 390: Phosphorylation
Inputs: ATF2
Outputs: ATF2 {O-phospho-threonine at 71, O-phospho-threonine at 69, O-phospho-serine at 90}
Enzyme or catalyst: MAPK14
References, PMID: 11259586, 10085140

Reaction 391: Phosphorylation
Inputs: AKT1
Outputs: AKT1 {phosphorylated}
Location: cytoplasm

Reaction 392: Phosphorylation
Inputs: DAB2
Outputs: DAB2 {O-phospho-serine at 24}
Enzyme or catalyst: PRKCG
References, PMID: 10542228

Reaction 393: Ubiquitination
Inputs: SPTBN1
Outputs: SPTBN1 {ubiquitinated lysine}
Location: cytoplasm
Enzyme or catalyst: PJA1
References, PMID: 16247473

Reaction 394: Ubiquitination
Inputs: SKIL
Outputs: SKIL {ubiquitinated lysine}
Location: Nucleus
Enzyme or catalyst: RNF111
References, PMID: 17510063

Reaction 395: Acetylation
Inputs: SMAD2
Outputs: SMAD2 {acetylated residue}
Location: Nucleus
Enzyme or catalyst: EP300
References, PMID: 17074756

Reaction 396: Phosphorylation
Inputs: ENG
Outputs: ENG {phosphorylated}
Enzyme or catalyst: TGFBR2
References, PMID: 12015308

Reaction 397: Phosphorylation
Inputs: RAF1
Outputs: RAF1 {phosphorylated}
Location: cytoplasm

Reaction 398: Phosphorylation
Inputs: DYNLRB2
Outputs: DYNLRB2 {phosphorylated}
Enzyme or catalyst: TGFBR2
References, PMID: 19711352

Reaction 399: Phosphorylation
Inputs: CD44
Outputs: CD44 {phosphorylated}
Enzyme or catalyst: TGFBR1
References, PMID: 12145287

Reaction 400: Phosphorylation
Inputs: MEF2C
Outputs: MEF2C {O-phospho-threonine at 300, O-phospho-serine at 387, O-phospho-threonine at 293}
Enzyme or catalyst: MAPK14
References, PMID: 9069290

Reaction 401: Phosphorylation
Inputs: RBL2
Outputs: RBL2 {O-phospho-threonine at 401, O-phospho-serine at 672, O-phospho-serine at 1035}
Enzyme or catalyst: CDK4:CDK6:CCND1
References, PMID: 12006580

Reaction 402: Phosphorylation
Inputs: EIF3S2 (EIF3I)
Outputs: EIF3S2 (EIF3I) {phosphorylated}
Enzyme or catalyst: TGFBR2
References, PMID: 7566156

Reaction 403: Phosphorylation
Inputs: SMAD3
Outputs: SMAD3 {O-phospho-serine at 213, O-phospho-serine at 208}
Enzyme or catalyst: MAPK14
References, PMID: 14512875

Reaction 404: Sumoylation
Inputs: SMAD4
Outputs: SMAD4 {other modification}
Enzyme or catalyst: PIAS2
References, PMID: 14514699

Reaction 405: Phosphorylation
Inputs: TGFBR3
Outputs: TGFBR3 {O-phospho-threonine at 841}
Enzyme or catalyst: TGFBR2
References, PMID: 12958365

Reaction 406: Ubiquitination
Inputs: RHOA
Outputs: RHOA {ubiquitinated lysine}
Location: cytoplasm
Enzyme or catalyst: SMURF1
References, PMID: 15761148

Reaction 407: Phosphorylation
Inputs: SMAD3
Outputs: SMAD3 {O-phospho-serine at 425, O-phospho-serine at 423}
Enzyme or catalyst: TGFBR1
References, PMID: 14512875

Reaction 408: Ubiquitination
Inputs: SMAD7
Outputs: SMAD7 {ubiquitinated lysine}
Enzyme or catalyst: SMURF1
References, PMID: 11278251, 14657019

Reaction 409: Acetylation
Inputs: SMAD2
Outputs: SMAD2 {acetylated residue}
Location: Nucleus
Enzyme or catalyst: KAT2B
References, PMID: 17074756

Reaction 410: Phosphorylation
Inputs: PTK2
Outputs: PTK2 {phosphorylated}
Location: cytoplasm

Reaction 411: Ubiquitination
Inputs: SMAD7
Outputs: SMAD7 {ubiquitinated lysine}
Location: cytoplasm
Enzyme or catalyst: ITCH
References, PMID: 15946939

Reaction 412: Ubiquitination
Inputs: SKI
Outputs: SKI {ubiquitinated lysine}
Location: Nucleus
Enzyme or catalyst: RNF111
References, PMID: 17510063

Reaction 413: Phosphorylation
Inputs: SMAD3
Outputs: SMAD3 {phosphorylated}
Enzyme or catalyst: CAMK2G:CAMK2D:CAMK2B:CAMK2A
Where:
  CAMK2G:CAMK2D:CAMK2B:CAMK2A = complex of CAMK2G, CAMK2D, CAMK2B, CAMK2A
References, PMID: 11027280

Reaction 414: Phosphorylation
Inputs: DAB2
Outputs: DAB2 {O-phospho-serine at 24}
Enzyme or catalyst: PRKCD
References, PMID: 10542228

Reaction 415: Ubiquitination
Inputs: SMAD7
Outputs: SMAD7 {ubiquitinated lysine}
Location: Nucleus
Enzyme or catalyst: RNF111
References, PMID: 14657019

Reaction 416: Ubiquitination
Inputs: SMAD2
Outputs: SMAD2 {ubiquitinated lysine}
Enzyme or catalyst: UBE2D3:UBE2D2
Where:
  UBE2D3:UBE2D2 = complex of UBE2D3, UBE2D2
References, PMID: 10587642

Reaction 417: Sumoylation
Inputs: SMAD4
Outputs: SMAD4 {other modification}
Enzyme or catalyst: PIAS1
References, PMID: 14514699

Participating genes (189): ACVRL1, AKT1, ANAPC1, ANAPC10, ANAPC2, ANAPC4, ANAPC5, ANAPC7, AP2B1, AR, ARRB2, ATF2, ATF3, AXIN1, AXIN2, BCAR1, BRCA1, BTRC, CAMK2A, CAMK2B, CAMK2D, CAMK2G, CAV1, CCNB2, CCND1, CCNE1, CD44, CDC16, CDC23, CDC25A, CDC27, CDK1, CDK2, CDK4, CDK6, CDKN1A, CITED1, COPS5, CREBBP, CRK, CSNK1G2, CTCF, CTNNB1, CUL1, DAB2, DAXX, DCP1A, DDX5, DVL1, DYNC1I1, DYNLRB1, DYNLRB2, E2F4, E2F5, EID2, EIF3I, ENG, EP300, ERBIN, ESR1, ETS1, EWSR1, FKBP1A, FNTA, FOS, FOSB, FOXH1, FOXO1, FOXO3, FOXO4, FZR1, GIPC1, GRB2, HDAC1, HGS, HNF4A, HOXA9, HSPA8, ING2, IRF2BP1, ITCH, JUN, JUNB, JUND, KAT2B, KPNB1, LEF1, MAP2K3, MAP2K6, MAP3K7, MAP4K1, MAPK1, MAPK14, MAPK3, MAPK8, MED15, MEF2A, MEF2C, MYC, NCOA1, NEDD4L, NFYA, NFYB, NFYC, NME1, NUP153, NUP214, PARD3, PARD6A, PDK1, PIAS1, PIAS2, PIK3R1, PIK3R2, PJA1, PML, PPM1A, PPP2R2A, PRKAR1B, PRKAR2A, PRKCB, PRKCD, PRKCG, PTK2, PXN, RAF1, RB1, RBL1, RBL2, RBX1, RHOA, RNF111, ROCK1, RUNX2, SDC2, SHC1, SKI, SKIL, SKP1, SMAD2, SMAD3, SMAD4, SMAD6, SMAD7, SMURF1, SMURF2, SNIP1, SNW1, SNX1, SNX2, SNX4, SNX6, SOS1, SOX9, SP1, SPARC, SPTBN1, STAMBPL1, STK11, STK11IP, STRAP, SUMO1, TAB1, TFDP1, TFDP2, TGFB1, TGFB2, TGFB3, TGFBR1, TGFBR2, TGFBR3, TGIF1, TP53, TP73, TRAP1, UBE2D1, UBE2D2, UBE2D3, UCHL5, VDR, VPS39, WWTR1, XPO1, XPO4, YAP1, ZEB1, ZEB2, ZFYVE16, ZFYVE9
Mus musculus genes: P55315, PPP2CA